Ethyl aminobenzoate, lidocaine and bismuth subgallate
KEGG drug D07742
Also called: Helmitin S (TN)

## Properties
* Component: Ethyl aminobenzoate, Lidocaine, Bismuth subgallate

## Efficacy
* Hemorrhoid agent

## Interactions
* DDI search

## Classification
* Therapeutic category of drugs in Japan > 2  Agents affecting individual organs > 25  Urogenital and anal organ agents > 255  Hemorrhoidal preparations > 2559  Others

## Comment
* Therapeutic category: 2559
* Product: D07742<JP>

## Cross-references
* PubChem: 96024465
